T-kinin
KEGG compound C16008
Also called: Ile-Ser-bradykinin

Properties:
- Formula: C59H89N17O14
- Exact mass: 1259.6775
- Mol weight: 1260.4435
- Sequence: ISLMKRPPGF SPFR
- Type: Peptide
- Organism: Homo sapiens

Classification:
- Bioactive peptides > Cardiovascular peptides > Bradykinin

Cross-references:
- PubChem: 47205319
- ChEBI: 80238
- NIKKAJI: J396.655K
